Terpenoid biosynthesis in Perilla frutescens (Beefsteak mint) (Perilla ocymoides)

Class: Secondary metabolite biosynthesis

Member: Geraniol synthase, chloroplastic, UniProt Q308N0, EC 3.1.7.11
  (2E)-geranyl diphosphate + H2O => (2E)-geraniol + diphosphate [RHEA:32679] PMID:17187833
  Cofactors: Mg(2+), Mn(2+)
  Location: Plastid, chloroplast
  Function: Monoterpene synthase (mono-TPS) involved in the biosynthesis of monoterpenes natural products (PubMed:17187833). Catalyzes the conversion of (2E)-geranyl diphosphate (GPP) into geraniol (PubMed:17187833).
  Evidence for the pathway: experimental (PMID:17187833)
Member: Linalool synthase Tps-5042L13, chloroplastic, gene Tps-5042L13, UniProt C0KWV7, EC 4.2.3.-
  (2E)-geranyl diphosphate + H2O => linalool + diphosphate [RHEA:68708] PMID:20447664
  Cofactors: Mg(2+), Mn(2+)
  Location: Plastid, chloroplast
  Evidence for the pathway: experimental (PMID:20447664)
Member: Geraniol synthase Tps-5073G30, chloroplastic, gene Tps-5073G30, UniProt C0KWV6, EC 3.1.7.11
  (2E)-geranyl diphosphate + H2O => (2E)-geraniol + diphosphate [RHEA:32679] PMID:20447664
  Cofactors: Mg(2+), Mn(2+)
  Location: Plastid, chloroplast
  Evidence for the pathway: experimental (PMID:20447664)
Member: Linalool synthase Tps-5073L4, chloroplastic, gene Tps-5073L4, UniProt C0KWV5, EC 4.2.3.-
  (2E)-geranyl diphosphate + H2O => linalool + diphosphate [RHEA:68708] PMID:20447664
  Cofactors: Mg(2+), Mn(2+)
  Location: Plastid, chloroplast
  Evidence for the pathway: experimental (PMID:20447664)
